Curated chemical-gene interactions, Comparative Toxicogenomics Database
Organism: Danio rerio

The compound results in increased expression of protein:
- cyp1a (PMID 29094189)

Interactions in context:
- the compound inhibits the reaction [[6-fluorotestosterone co-treated with Norgestrel] binds to and results in increased activity of AR protein] (PMID 33049310)
- the compound binds to and results in increased activity of ESR1 protein (PMID 33049310)
- the compound binds to and results in increased activity of ESR2B protein (PMID 33049310)

Effects on cell and tissue processes:
- the compound affects chemosensory behavior, in Embryo, Nonmammalian (PMID 29094189)
- [the compound affects larval behavior] which affects chemosensory behavior (PMID 29094189)
- the compound affects embryo development, in Embryo, Nonmammalian (PMID 29094189)
- the compound affects larval behavior (PMID 29094189)
- [the compound affects larval behavior] which affects optomotor response (PMID 29094189)
- the compound affects larval development, in Yolk Sac (PMID 29094189)
- the compound affects larval development, in Body Regions (PMID 29094189)
- the compound affects optomotor response, in Embryo, Nonmammalian (PMID 29094189)

Compound: 1-hydroxypyrene (MeSH C033146)
